MNXR201261: reaction in the MetaNetX namespace

Reaction: H(+) (MNXM1) + 3 glutathione (MNXM490899) + arsenite (MNXM739272) = arsenic triglutathione (MNXM819597) + 3 H2O (WATER)
Mass and charge balanced.
Compounds:
- H(+) (MNXM1; mnx:PROTON), H, charge 1, SMILES [H+]
- glutathione (MNXM490899; chebi:57925), C10H16N3O6S, charge -1, SMILES [NH3+][C@@H](CCC(=O)N[C@@H](CS)C(=O)NCC(=O)[O-])C(=O)[O-]
- arsenite (MNXM739272; chebi:29242), H2AsO3, charge -1, SMILES [H]O[As]([O-])O[H]
- arsenic triglutathione (MNXM819597; chebi:183640), C30H45AsN9O18S3, charge -3, SMILES [NH3+][C@@H](CCC(=O)N[C@@H](CS[As](SC[C@H](NC(=O)CC[C@H]([NH3+])C(=O)[O-])C(=O)NCC(=O)[O-])SC[C@H](NC(=O)CC[C@H]([NH3+])C(=O)[O-])C(=O)NCC(=O)[O-])C(=O)NCC(=O)[O-])C(=O)[O-]
- H2O (WATER; mnx:WATER), H2O, charge 0, SMILES [H]O[H]

The same reaction in each source database:
- Rhea 69428: arsenite + 3 glutathione + H(+) = arsenic triglutathione + 3 H2O
